# IL13RA2
Organism: Homo sapiens
Protein name: Interleukin-13 receptor subunit alpha-2

Ligands in cell-cell communication lists:
- IL13 (Interleukin-13): listed by Baccin 2019 (via LIANA), CellCall (via LIANA), CellChatDB (via LIANA), CellChatDB v2, CellPhoneDB (via LIANA), CellPhoneDB v5, CellTalkDB, ConnectomeDB2025, HPMR (via LIANA), ICELLNET (via LIANA), ICELLNET v2, LRdb, NicheNet v1, NicheNet v2, OmniPath ligrecextra, Pavlicev 2017, Qiao 2014, Ramilowski 2015, connectomeDB2020, iTALK; IL4 signalling; secreted signaling; KEGG: hsa04060; Signaling by Interleukin; ligand-receptor; Cytokine: type 1; secreted ligand; literature supported; stimulation; cytokine; PMID 26471366, 8663118, 12704343, 11003391, 20223216, 12401408, 15099563, 23972995, 14657224, 14610620, 23180781, 26755705, 12223527, 20184663, 9535722, 18250477, 26192618, 21097505, 22952195, 27629921, 11313257, 14985454, 18451175, 23331499
- IL4 (Interleukin-4): listed by Baccin 2019 (via LIANA), CellCall (via LIANA), CellPhoneDB (via LIANA), CellTalkDB, ConnectomeDB2025, LRdb, NicheNet v1, NicheNet v2, OmniPath ligrecextra, Ramilowski 2015, connectomeDB2020, iTALK; secreted ligand; literature supported; predicted; cytokine; PMID 9130652
- TNFSF9 (Tumor necrosis factor ligand superfamily member 9): listed by CellPhoneDB (via LIANA), LIANA consensus
- Calcium: listed by MetaLinksDB; metabolite binding; score 800
- LGALS3 (Galectin-3): listed by ConnectomeDB2025; inferred from the human pair; PMID 29427412
- NAMPT (Nicotinamide phosphoribosyltransferase): listed by CellPhoneDB (via LIANA)